Genetic Variants in One-Carbon Metabolism and Their Effects on DHA Biomarkers in Pregnant Women: A Post-Hoc Analysis
Genetic Variants in One-Carbon Metabolism and Their Effects on DHA Biomarkers in Pregnant Women: A Post-Hoc Analysis. Aura (Alex) P. Loinard-González, et al. Nutrients. 2022 Sep;14(18):3801. PMC9506554, F1

The role of one-carbon metabolism in phosphatidylcholine synthesis through the phosphatidylethanolamine N-methyltransferase (PEMT) pathway. Key enzymes are underlined. BHMT: betaine-homocysteine S-methyltransferase; MTHFD1: methylenetetrahydrofolate dehydrogenase; MTHFR: methylenetetrahydrofolate reductase; PEMT: phosphatidylethanolamine N-methyltransferase; SHMT1: serine hydroxymethyltransferase 1. * Denotes the domain of the MTHFD1 tri-functional enzyme containing the rs2235226 variant.

Automatic matches of the figure's words to Homo sapiens gene names (unchecked): MTHFD1, MTHFR, SHMT1, BHMT, PEMT
Automatic matches of the figure's words to Mus musculus gene names (unchecked): Mthfd1, Mthfr, Shmt1, thf, Bhmt, Pemt
